Organism: Clostridium kluyveri (strain ATCC 8527 / DSM 555 / NBRC 12016 / NCIMB 10680 / K1)

Sub-pathway: AMP from ADP
Step 1 of 1: Adenylate kinase, gene adk (CKL_0245), UniProt A5N4R8, EC 2.7.4.3
  AMP + ATP = 2 ADP [RHEA:12973]
  Location: Cytoplasm
  Function: Catalyzes the reversible transfer of the terminal phosphate group between ATP and AMP. Plays an important role in cellular energy homeostasis and in adenine nucleotide metabolism.
  Evidence for the pathway: by sequence model

Sub-pathway: AMP from adenine
Step 1 of 1: Adenine phosphoribosyltransferase, gene apt (CKL_3132), UniProt A5N1Z4, EC 2.4.2.7
  AMP + diphosphate = 5-phospho-alpha-D-ribose 1-diphosphate + adenine [RHEA:16609]
  Location: Cytoplasm
  Function: Catalyzes a salvage reaction resulting in the formation of AMP, that is energically less costly than de novo synthesis.
  Evidence for the pathway: by sequence model

Pathway: AMP biosynthesis via salvage pathway (purine metabolism) in Clostridium kluyveri (strain ATCC 8527 / DSM 555 / NBRC 12016 / NCIMB 10680 / K1).
